Possible Homo sapiens genes, matched automatically to the figure's text: PDK1, PTEN, GRB2, BAD, HSF1, ELK1, ETS1, FOS, SP1, MYC, JUN, DMP1, CCND1, MDM2
Possible Mus musculus genes, matched automatically to the figure's text: Pdk1, ras, Pten, Grb2, Bad, Hsf1, Elk1, Ets1, dp, Fos, Sp1, Myc, Jun, Dmp1, Ccnd1, Mdm2

Caption: The genomic locus for HER2 is amplified in ~20 % of human BCs, and is associated with aggressive disease with shorter overall and disease-free survival []. The protein is overexpressed in ~30 % of BCs in our samples [] suggesting additional mechanisms for HER2 overexpression exist. The signaling pathways stimulated by the ligand NRG activates ErbB2:ErbB3 (HER2:HER3) heterodimers [, ]. Following ligand engagement, HER3 engages and allosterically activates its kinase partner, in this case HER2. Although HER2 molecules make both homo-and hetero-dimers, HER3 do not form homodimers, and does not have protein-tyrosine kinase activity. Phosphorylation of its C-terminal tail leads to recruitment of adapter proteins leading to activation of Pi3k and Ras pathways []. Activation of Pi3k leads to phosphorylation of membrane phosphoinositides producing Pip3, which in turn docks the PH domain-containing proteins Pdk1 and Akt []. Membrane - bound Akt is phosphorylated and activated by Pdk1. Activated Akt proceeds to phosphorylate a plethora of cellular substrates involved in diverse biological processes. These processes include accelerated G1-S progression as demonstrated by increased cyclin D1 and decreased p27Kip1 levels, and enhanced cell survival through increased phosphorylation of Bad and increased NF-κB levels [, ]. Indeed aberrant overexpression of cyclin D1 is frequently observed in human cancers, caused by different mechanisms [, ]. The Jak-Stat pathway activation by HER2:HER3 also leads to cell proliferation through cyclin D1 induction. The signaling cascades also stimulate epithelial-mesenchymal transition through stimulation of Hsf1-Slug signaling to cause invasion/metastasis []. Thus deregulation of HER2/HER3 can lead to tumorigenesis. Aberrant overexpression of HER2 activates the Dmp1 promoter to stimulate the Arf-Mdm2-p53 self-autonomous tumor surveillance pathway through Pi3k-Akt-NF-κB and Ras-Raf-Mek-Erk-Jun cascades to eliminate incipient cancer cells by cell cycle arrest or apoptosis [, ]. D-type cyclins inhibit the transcriptional activity of Dmp1α in a Cdk-independent fashion on promoters without E2F sites [, ], but cyclin D1 collaborates with Dmp1α in Ink4a and Arf transactivation [, ]. Tumor surveillance by the DMP1-p53 pathway is mediated by DMP1α, but not DMP1β, since the latter is an oncogenic splice variant that blocks the tumor-suppressive activity of DMP1α []; it also has p53-independent functions for cell proliferation, and is a novel marker for BC [, ]. Dmp1*: these are identical molecules.
Paper: Oncogenic and tumor-suppressive mouse models for breast cancer engaging HER2/neu. Elizabeth A. Fry, et al. Int J Cancer. ;140(3):495-503. PMC5159240, F1
Pathway figure: Oncogenic and tumor-suppressive mouse models for breast cancer engaging HER2/neu
